Data on one enzyme class from the literature (BRENDA) (part 2 of 2)

Moosa, A.; Lamprecht, D.A.; Arora, K.; Barry, C.E.; Boshoff, H.I.M.; Ioerger, T.R.; Steyn, A.J.C.; Mizrahi, V.; Warner, D.F. Susceptibility of Mycobacterium tuberculosis cytochrome bd oxidase mutants to compounds targeting the terminal respiratory oxidase, cytochrome c (2017), Antimicrob. Agents Chemother., 61, e01338-17 .
Organisms: Mycobacterium tuberculosis, Mycobacterium tuberculosis H37Rv

Sun, C.; Taguchi, A.T.; Vermaas, J.V.; Beal, N.J.; OMalley, P.J.; Tajkhorshid, E.; Gennis, R.B.; Dikanov, S.A. Q-band electron-nuclear double resonance reveals out-of-plane hydrogen bonds stabilize an anionic ubisemiquinone in cytochrome bo3 from Escherichia coli (2016), Biochemistry, 55, 5714-5725 .
Organisms: Escherichia coli
Natural substrates and products: ubiquinol + O2 + H+[side 1] -> ubiquinone + H2O + H+[side 2]
Localisation: cytoplasmic membrane
Cloning: expressed in Escherichia coli C43(DE3) cells
Purification: Ni-NTA column chromatography

Giuffre, A.; Borisov, V.B.; Arese, M.; Sarti, P.; Forte, E. Cytochrome bd oxidase and bacterial tolerance to oxidative and nitrosative stress (2014), Biochim. Biophys. Acta, 1837, 1178-1187 .
Organisms: Escherichia coli
Natural substrates and products: ubiquinol + O2 + H+[side 1] -> ubiquinone + H2O + H+[side 2]
Cofactors: heme (the enzyme contains the low spin hexacoordinate heme b558 and the high spin pentacoordinate hemes b595 and d)
Inhibitors (-): nitric oxide (reversible inhibition)
IC50: 0.0001 mM for nitric oxide (pH and temperature not specified in the publication)
Localisation: membrane
Subunits: x * 57000 + x * 43000 + x * 4000, SDS-PAGE

Choi, S.K.; Lin, M.T.; Ouyang, H.; Gennis, R.B. Searching for the low affinity ubiquinone binding site in cytochrome bo3 from Escherichia coli (2017), Biochim. Biophys. Acta, 1858, 366-370 .
Organisms: Escherichia coli
Substrates and products: ubiquinol-1 + O2 + H+[side 1] -> ubiquinone-1 + H2O + H+[side 2]
Cofactors: heme
Metals and ions: Cu2+ (contains copper)
KM: 0.015 mM for ubiquinol-1 (mutant enzyme D36V, at pH 7.0 and 25°C); 0.02 mM for ubiquinol-1 (mutant enzyme E164A, at pH 7.0 and 25°C); 0.021 mM for ubiquinol-1 (mutant enzyme T247V, at pH 7.0 and 25°C); 0.026 mM for ubiquinol-1 (mutant enzyme Q167K, at pH 7.0 and 25°C); 0.027 mM for ubiquinol-1 (mutant enzyme E259A, at pH 7.0 and 25°C); 0.027 mM for ubiquinol-1 (mutant enzyme E259K, at pH 7.0 and 25°C); 0.027 mM for ubiquinol-1 (mutant enzyme Q167A, at pH 7.0 and 25°C); 0.031 mM for ubiquinol-1 (mutant enzyme T168A, at pH 7.0 and 25°C); 0.032 mM for ubiquinol-1 (mutant enzyme S177A, at pH 7.0 and 25°C); 0.033 mM for ubiquinol-1 (mutant enzyme F165A, at pH 7.0 and 25°C); 0.033 mM for ubiquinol-1 (mutant enzyme W136A, at pH 7.0 and 25°C); 0.039 mM for ubiquinol-1 (mutant enzyme W136K, at pH 7.0 and 25°C); 0.042 mM for ubiquinol-1 (mutant enzyme L171A, at pH 7.0 and 25°C); 0.046 mM for ubiquinol-1 (mutant enzyme E164K, at pH 7.0 and 25°C); 0.05 mM for ubiquinol-1 (wild type enzyme, at pH 7.0 and 25°C); 0.067 mM for ubiquinol-1 (mutant enzyme Q195L, at pH 7.0 and 25°C)
Variants: D36V (the mutant of subunit III shows 160% activity compared to the wild type enzyme); E164A (the mutant of subunit I shows 28% activity compared to the wild type enzyme); E164K (the mutant of subunit I shows 54% activity compared to the wild type enzyme); E259A (the mutant of subunit II shows 135% activity compared to the wild type enzyme); E259K (the mutant of subunit II shows 97% activity compared to the wild type enzyme); F165A (the mutant of subunit I shows 37% activity compared to the wild type enzyme); F29I (the mutant of subunit III shows 115% activity compared to the wild type enzyme); K25L (the mutant of subunit III shows75 % activity compared to the wild type enzyme); L171A (the mutant of subunit I shows 79% activity compared to the wild type enzyme); Q167A (the mutant of subunit I shows 57% activity compared to the wild type enzyme); Q167K (the mutant of subunit I shows 75% activity compared to the wild type enzyme); Q195L (the mutant of subunit I shows 119% activity compared to the wild type enzyme); R176A (the mutant of subunit III shows 70% activity compared to the wild type enzyme); S177A (the mutant of subunit I shows 91% activity compared to the wild type enzyme); T168A (the mutant of subunit I shows 118% activity compared to the wild type enzyme); T247V (the mutant of subunit I shows 173% activity compared to the wild type enzyme); W136A (the mutant of subunit II shows 89% activity compared to the wild type enzyme); W136K (the mutant of subunit II shows 105% activity compared to the wild type enzyme); W156A (the mutant of subunit III shows 70% activity compared to the wild type enzyme)
Cloning: expressed in Escherichia coli C43 BL21(DE3) cells

Li, M.; Khan, S.; Rong, H.; Tuma, R.; Hatzakis, N.S.; Jeuken, L.J.C. Effects of membrane curvature and pH on proton pumping activity of single cytochrome bo3 enzymes (2017), Biochim. Biophys. Acta, 1858, 763-770 .
Organisms: Escherichia coli
Natural substrates and products: ubiquinol + O2 + H+[side 1] -> ubiquinone + H2O + H+[side 2]
Localisation: membrane
Variants: E286C (the mutant still reduces oxygen to oxidize ubiquinol, transporting chemical protons across the membrane in the process, but is unable to pump protons)
Cloning: expressed in Escherichia coli C43(DE3) cells
Purification: Ni-Sepharose column chromatography

Hoeser, J.; Hong, S.; Gehmann, G.; Gennis, R.B.; Friedrich, T. Subunit CydX of Escherichia coli cytochrome bd ubiquinol oxidase is essential for assembly and stability of the di-heme active site (2014), FEBS Lett., 588, 1537-1541 .
Organisms: Escherichia coli
Natural substrates and products: ubiquinol + O2 + H+[side 1] -> ubiquinone + H2O + H+[side 2]
Cofactors: heme (the enzyme contains two b- and one d-type hemes as cofactors)
Localisation: membrane
Subunits: x * 54000 + x * 30000 + x * 4000, SDS-PAGE
Molecular weight: 320000 Da (gel filtration)
Cloning: expressed in Escherichia coli C43(DE3) cells
Purification: ProBond Ni-IDA column chromatography and Superdex 200 gel filtration

Corbett, D.; Goldrick, M.; Fernandes, V.E.; Davidge, K.; Poole, R.K.; Andrew, P.W.; Cavet, J.; Roberts, I.S. Listeria monocytogenes has both a bd-type and an aa3-type terminal oxidase which allow growth in different oxygen levels and both are important in infection (2017), Infect. Immun., 85, e00354-17.
Organisms: Listeria monocytogenes
Natural substrates and products: menaquinol + O2 + H+[side 1] -> menaquinone + H2O + H+[side 2]
Function: physiological function (the enzyme is important during murine infection, required for the intracellular growth in air, essential for aerobic respiration and intracellular replication and confers resistance to reactive nitrogen species)

Choi, S.K.; Schurig-Briccio, L.; Ding, Z.; Hong, S.; Sun, C.; Gennis, R.B. Location of the substrate binding site of the cytochrome bo3 ubiquinol oxidase from Escherichia coli (2017), J. Am. Chem. Soc., 139, 8346-8354 .
Organisms: Escherichia coli
Natural substrates and products: ubiquinol-8 + O2 + H+[side 1] -> ubiquinone-8 + H2O + H+[side 2]
Substrates and products: ubiquinol-1 + O2 + H+[side 1] -> ubiquinone-1 + H2O + H+[side 2]; ubiquinol-2 + O2 + H+[side 1] -> ubiquinone-2 + H2O + H+[side 2]
Cofactors: heme
Metals and ions: Cu2+ (contains copper)
Inhibitors (-): 2-n-heptyl-4-hydroxyquinoline N-oxide; aurachin C1-10
Ki: 0.000005 mM for aurachin C1-10 (wild type enzyme, at pH 7.0 and 25°C); 0.0007 mM for 2-n-heptyl-4-hydroxyquinoline N-oxide (wild type enzyme, at pH 7.0 and 25°C)
KM: 0.016 mM for ubiquinol-1 (mutant enzyme D75E, at pH 7.0 and 25°C); 0.024 mM for ubiquinol-1 (mutant enzyme Q101M, at pH 7.0 and 25°C); 0.03 mM for ubiquinol-1 (mutant enzyme L160W, at pH 7.0 and 25°C); 0.03 mM for ubiquinol-1 (mutant enzyme Q101A, at pH 7.0 and 25°C); 0.045 mM for ubiquinol-1 (mutant enzyme Q82A, at pH 7.0 and 25°C); 0.05 mM for ubiquinol-1 (wild type enzyme, at pH 7.0 and 25°C); 0.072 mM for ubiquinol-1 (mutant enzyme F93Y, at pH 7.0 and 25°C); 0.072 mM for ubiquinol-1 (mutant enzyme Q101N, at pH 7.0 and 25°C); 0.091 mM for ubiquinol-1 (mutant enzyme F93A, at pH 7.0 and 25°C); 0.1 mM for ubiquinol-1 (mutant enzyme N157V, at pH 7.0 and 25°C); 0.124 mM for ubiquinol-1 (mutant enzyme Q101E, at pH 7.0 and 25°C); 0.141 mM for ubiquinol-1 (mutant enzyme Q101L, at pH 7.0 and 25°C); 0.2 mM for ubiquinol-1 (mutant enzyme Q101T, at pH 7.0 and 25°C)
Variants: D75E (the mutant shows 48% activity with ubiquinol-1 and 88% activity with ubiquinol-2 compared to the wild type enzyme); F93A (the mutant shows 37% activity with ubiquinol-1 and 102% activity with ubiquinol-2 compared to the wild type enzyme); F93Y (the mutant shows 81% activity with ubiquinol-1 and 107% activity with ubiquinol-2 compared to the wild type enzyme); H98N (the mutant shows 3% activity with ubiquinol-1 and 10% activity with ubiquinol-2 compared to the wild type enzyme); H98T (the mutant shows 4% activity with ubiquinol-1 and 9% activity with ubiquinol-2 compared to the wild type enzyme); L160W (the mutant shows 58% activity with ubiquinol-1 and no activity with ubiquinol-2 compared to the wild type enzyme); N157V (the mutant shows 23% activity with ubiquinol-1 and no activity with ubiquinol-2 compared to the wild type enzyme); Q101A (the mutant shows 26% activity with ubiquinol-1 and 82% activity with ubiquinol-2 compared to the wild type enzyme); Q101E (the mutant shows 55% activity with ubiquinol-1 and no activity with ubiquinol-2 compared to the wild type enzyme); Q101L (the mutant shows 11% activity with ubiquinol-1 and 58% activity with ubiquinol-2 compared to the wild type enzyme); Q101M (the mutant shows 51% activity with ubiquinol-1 and 72% activity with ubiquinol-2 compared to the wild type enzyme); Q101N (the mutant shows 10% activity with ubiquinol-1 and 61% activity with ubiquinol-2 compared to the wild type enzyme); Q101T (the mutant shows 27% activity with ubiquinol-1 and 62% activity with ubiquinol-2 compared to the wild type enzyme); Q82A (the mutant shows 88% activity with ubiquinol-1 and no activity with ubiquinol-2 compared to the wild type enzyme); R71Q (the mutant shows 3% activity with ubiquinol-1 and 8% activity with ubiquinol-2 compared to the wild type enzyme)
Cloning: expressed in Escherichia coli C43(DE3) cells

Liu, Q.; Lin, Z.; Zhang, Y.; Li, Y.; Wang, Z.; Chen, T. Improved poly(3-hydroxybutyrate) production in Escherichia coli by inactivation of cytochrome bd-II oxidase or/and NDH-II dehydrogenase in low efficient respiratory chains (2014), J. Biotechnol., 192, 170-176 .
Organisms: Escherichia coli, Escherichia coli JM109
Natural substrates and products: ubiquinol + O2 + H+[side 1] -> ubiquinone + H2O + H+[side 2] [Escherichia coli, Escherichia coli JM109]
Application: synthesis (inactivating the cytochrome bd-II oxidase of the aerobic respiratory chain is a simple and effective strategy to improve poly(3-hydroxybutyrate) biosynthesis in Escherichia coli) [Escherichia coli]

Korshunov, S.; Imlay, K.R.; Imlay, J.A. The cytochrome bd oxidase of Escherichia coli prevents respiratory inhibition by endogenous and exogenous hydrogen sulfide (2016), Mol. Microbiol., 101, 62-77 .
Organisms: Escherichia coli
Natural substrates and products: ubiquinol + O2 + H+[side 1] -> ubiquinone + H2O + H+[side 2]
Inhibitors (-): cystine; Sulfide (inhibition is fully reversible; low-micromolar levels of sulfide directly inhibit the proton-pumping cytochrome bo oxidase, but not cytochrome bd oxidase)
IC50: 0.005 mM for Sulfide (cytochrome bo oxidase, at pH 7.0 and 25°C)
Function: physiological function (the enzyme prevents respiratory inhibition by endogenous and exogenous hydrogen sulfide); physiological function (when cystine is provided and sulfide levels rise, Escherichia coli becomes strictly dependent upon cytochrome bd oxidase for continued respiration. Low-micromolar levels of sulfide inhibit the proton-pumping cytochrome bo oxidase. In the absence of the back-up cytochrome bd oxidase, growth fails. Exogenous sulfide elicits the same effect)

Leclerc, J.; Rosenfeld, E.; Trainini, M.; Martin, B.; Meuric, V.; Bonnaure-Mallet, M.; Baysse, C. The cytochrome bd oxidase of Porphyromonas gingivalis contributes to oxidative stress resistance and dioxygen tolerance (2015), PLoS ONE, 10, e0143808 .
Organisms: Porphyromonas gingivalis, Porphyromonas gingivalis ATCC 33277
Function: physiological function (the enzyme contributes to oxidative stress resistance and dioxygen tolerance) [Porphyromonas gingivalis]

Lu, P.; Heineke, M.H.; Koul, A.; Andries, K.; Cook, G.M.; Lill, H.; van Spanning, R.; Bald, D. The cytochrome bd-type quinol oxidase is important for survival of Mycobacterium smegmatis under peroxide and antibiotic-induced stress (2015), Sci. Rep., 5, 10333 .
Organisms: Mycolicibacterium smegmatis, Mycolicibacterium smegmatis mc(2)155
Natural substrates and products: ubiquinol + O2 + H+[side 1] -> ubiquinone + H2O + H+[side 2] [Mycolicibacterium smegmatis, Mycolicibacterium smegmatis mc(2)155]
Function: physiological function (the enzyme is important for survival of Mycobacterium smegmatis under peroxide and antibiotic-induced stress) [Mycolicibacterium smegmatis]

Siletsky, S.A.; Dyuba, A.V.; Elkina, D.A.; Monakhova, M.V.; Borisov, V.B. Spectral-kinetic analysis of recombination reaction of heme centers of bd-type quinol oxidase from Escherichia coli with carbon monoxide (2017), Biochemistry, 82, 1354-1366 .
Organisms: Escherichia coli
Substrates and products: 2 ubiquinol + n H+ + O2 -> 2 ubiquinone + n H+ + 2 H2O
Function: physiological function (in the absence of the tightly bound quinone, a strongly diminished rate of electrocatalytic reduction of oxygen is detected, which can be restored by adding quinones. The stabilization of the radical is not necessary for the oxygen reaction. The reaction mechanism should involve a one electron transfer step from the quinone radical to the next electron acceptor, the heme b)
Variants: D75H (mutant exhibits broad i-V curves with half-wave potentials shifted toward more positive potentials); F93Y (mutant exhibits good electrocatalytic performance and a well-defined sigmoidal i-V curve. Compared to wild-type, the half-wave potential is downshifted by up to 40 mV); H98F (mutant exhibits broad i-V curves with half-wave potentials shifted toward more positive potentials); I102W (mutant exhibits broad i-V curves with half-wave potentials shifted toward more positive potentials); Q101A (mutant exhibits good electrocatalytic performance and a well-defined sigmoidal i-V curve. Compared to wild-type, the half-wave potential is downshifted by up to 40 mV); Q101L (mutant exhibits good electrocatalytic performance and a well-defined sigmoidal i-V curve. Compared to wild-type, the half-wave potential is downshifted by up to 40 mV); R71H (mutant exhibits broad i-V curves with half-wave potentials shifted toward more positive potentials)

Yin, J.; Jin, M.; Zhang, H.; Ju, L.; Zhang, L.; Gao, H. Regulation of nitrite resistance of the cytochrome cbb3 oxidase by cytochrome c ScyA in Shewanella oneidensis (2015), MicrobiologyOpen, 4, 84-99 .
Organisms: Shewanella oneidensis
Function: physiological function (overexpression of cytochrome c ScyA facilitates growth despite nitrite inhibition by enhancing nitrite resistance of the cbb3 oxidase. ScyA either increases electron flow to the cbb3 oxidase;, or ScyA promotes nitrite resistance of the cbb3 oxidase, possibly by direct interaction)

Forte, E.; Borisov, V.B.; Falabella, M.; Colaco, H.G.; Tinajero-Trejo, M.; Poole, R.K.; Vicente, J.B.; Sarti, P.; Giuffre, A. The terminal oxidase cytochrome bd promotes sulfide-resistant bacterial respiration and growth (2016), Sci. Rep., 6, 23788 .
Organisms: Escherichia coli
Inhibitors (-): enzyme is insensitive to sulfide up to 0.058 mM; Sulfide
IC50: 0.0011 mM for Sulfide (pH 7.4, 25°C)
Function: physiological function (in respiratory mutants, both O2-consumption and aerobic growth are severely impaired by sulfide when respiration is sustained by the bo3 oxidase alone); physiological function (in respiratory mutants, both O2-consumption and aerobic growth are unaffected by up to 200 microM sulfide when cytochrome bd-I or bd-II enzyme actes as the only terminal oxidase. Wild-type Escherichia coli shows sulfide-insensitive respiration and growth under conditions favouring the expression of bd oxidases)

Enzyme: EC 7.1.1.3: ubiquinol oxidase (H+-transporting).
Moosa 2017, Names used: CydA (subunit) [Mycobacterium tuberculosis]; CydB (subunit) [Mycobacterium tuberculosis]; cytochrome bd menaquinol oxidase [Mycobacterium tuberculosis]; cytochrome bd oxidase [Mycobacterium tuberculosis]
Sun 2016, Names used: cyt bo3; cytochrome bo3 ubiquinol oxidase
Giuffre 2014, Names used: CydA (subunit); CydB (subunit); CydX (subunit); cytochrome bd; cytochrome bd oxidase
Choi 2017a, Names used: cytochrome bo3 oxidase; cytochrome bo3 ubiquinol oxidase
Li 2017, Names used: cytochrome bo3
Hoeser 2014, Names used: CydA (subunit); CydB (subunit); CydX (subunit); cytochrome bd ubiquinol oxidase
Corbett 2017, Names used: CydAB; cytochrome bd-type menaquinol oxidase
Choi 2017b, Names used: cytochrome bo3 ubiquinol oxidase
Liu 2014, Names used: appB [Escherichia coli]; cytochrome bd-II oxidase [Escherichia coli]
Korshunov 2016, Protein: cyoA (P0ABJ1), cyoB (P0ABI8), cyoC (P0ABJ3), cyoD (P0ABJ6) (cyoA (P0ABJ1), cyoB (P0ABI8), cyoC (P0ABJ3), cyoD (P0ABJ6): P0ABJ1 i.e. subunit cyoA, P0ABI8 i.e. subunit cyoB, P0ABJ3 i.e. subunit cyoC, P0ABJ6 i.e. subunit cyoD)
Korshunov 2016, Names used: cytochrome bd oxidase; cytochrome bo oxidase
Leclerc 2015, Names used: CydAB [Porphyromonas gingivalis]; cytochrome bd oxidase [Porphyromonas gingivalis]
Lu 2015, Names used: CydA (subunit) [Mycolicibacterium smegmatis]; CydB (subunit) [Mycolicibacterium smegmatis]; CydX (subunit) [Mycolicibacterium smegmatis]; cytochrome bd-type quinol oxidase [Mycolicibacterium smegmatis]
Siletsky 2017, Protein: cyoB (P0ABI8)
Siletsky 2017, Names used: cyoB; cytochrome bo(3) ubiquinol oxidase
Forte 2016, Protein: cyoA (P0ABJ1), cyoB (P0ABI8), cyoC (P0ABJ3), cyoD (P0ABJ6), appC (P26459), appB (P26458) (cyoA (P0ABJ1), cyoB (P0ABI8), cyoC (P0ABJ3), cyoD (P0ABJ6): P0ABJ1 i.e. subunit cyoA, P0ABI8 i.e. subunit cyoB, P0ABJ3 i.e. subunit cyoC, P0ABJ6 i.e. subunit cyoD; appC (P26459), appB (P26458): P26459 i.e. subunit appC, P26458 i.e. subunit appB)
Forte 2016, Names used: appB; appC; cyoA; cyoB; cyoC; cyoD; cytochrome bd-II ubiquinol oxidase; cytochromes bo3 oxidase